Reaction: H2 (MNXM1108018) [side 1] = H2 (MNXM1108018) [side 2]
Mass and charge balanced. Transport between compartments.
Compounds:
- H2 (MNXM1108018; chebi:18276), H2, charge 0, SMILES [H][H]

The same reaction in each source database:
- BiGG: Hydrogen [model boundary] = Hydrogen [cytosol]
- BiGG: Hydrogen [model boundary] = Hydrogen [extracellular]
- BiGG: Hydrogen [extracellular] = Hydrogen [cytosol]
- BiGG: Hydrogen [periplasm] = Hydrogen [extracellular]
- BiGG: Hydrogen [chloroplast] = Hydrogen [cytosol]
- BiGG: Hydrogen [mitochondrion] = Hydrogen [cytosol]
- BiGG: Hydrogen [cytosol] = Hydrogen [periplasm]
- ModelSEED: H2 [inside] = H2 [outside]
- ModelSEED: H2 [outside] = H2 [inside]
- VMH: Hydrogen [cytosol] => Hydrogen [extracellular]
- VMH: Hydrogen [cytosol] => Hydrogen [periplasm]
- VMH: Hydrogen [extracellular] => Hydrogen [periplasm]

Names: Modeling: demand reaction (h2 c); H2 exchange; Hydrogen transport; Hydrogen transport via diffusion (extracellular to periplasm); Hydrogen transport, chloroplast; Hydrogen transport, mitochondria; Hydrogen transport diffusion (periplasm); hydrogen transport via diffusion (extracellular to periplasm); EX_h2_e; H2tex; hydrogen transport; hydrogen transport diffusion; hydrogen transport via diffusion; hydrogen transport diffusion (periplasm); H2tpp; H2td; hydrogen transport, chloroplast; R_H2th; hydrogen transport, mitochondria; R_H2tm

Source identifiers: BiGG DM_h2_c, BiGG EX_h2_e, BiGG H2td, BiGG H2tex, BiGG H2th, BiGG H2tm, BiGG H2tpp, ModelSEED rxn08691, ModelSEED rxn08692, ModelSEED rxn10542, ModelSEED rxn34227, ModelSEED rxn34505, VMH H2td, VMH H2tdpp, VMH H2tex
MetaNetX MNXR100495
